# killer cell lectin-like receptor subfamily B
KEGG ortholog K06543
Symbol: KLRB, CD161

Pathways:
  Malaria (map05144)

Functional classification:
  KEGG Orthology (KO) > Brite Hierarchies > Protein families: signaling and cellular processes > CD molecules
  KEGG Orthology (KO) > Brite Hierarchies > Protein families: signaling and cellular processes > Lectins
  CD molecules > Proteins
  Lectins > C-Type lectins > NK cell receptors

Genes in model organisms:
  Homo sapiens (human): KLRB1
  Mus musculus (house mouse): Klrb1, Klrb1a, Klrb1c, Klrb1f, Klrb1b
  Rattus norvegicus (rat): Klrb1b, Klrb1a, Klrb1f, Klrb1

References:
  Lanier LL et al. Human NKR-P1A. A disulfide-linked homodimer of the C-type lectin superfamily expressed by a subset of NK and T lymphocytes. J Immunol 153:2417-28 (1994) PMID:8077657
